guanosine nucleotides degradation II

Organism: Arabidopsis thaliana
Source: AraCyc PMN 17

Reaction steps:
1. GMP + H2O => guanosine + phosphate (EC 3.1.3.5; RXN-7609)
   no enzyme is linked to this step in the database
2. guanosine + H2O => D-ribofuranose + guanine (EC 3.2.2.1; RXN0-366)
   no enzyme is linked to this step in the database
3. H+ + H2O + guanine => xanthine + ammonium (EC 3.5.4.3; GUANINE-DEAMINASE-RXN)
   no enzyme is linked to this step in the database
4. xanthine + NAD+ + H2O <=> urate + NADH + H+ (EC 1.17.1.4; RXN0-901)
   enzyme: xanthine dehydrogenase, encoded by AT4G37500, AT4G31196, AT3G04390, AT4G02180, AT4G34900
   enzyme: xanthine dehydrogenase, encoded by AT4G34890; evidence: PMID 14726515. Note: Arabidopsis has two xanthine dehydrogenase genes, AtXDH1 (At4G34890) and AtXDH2 (At4G34900) that are tandemly duplicated and highly homologous. Both genes are ubiquitously expressed, with AtXDH1 showing altered transcript level in response to aging, senescence, salt and cold stress, and ABA treatment. Both proteins contain a N-terminal domain for binding of two iron-sulfur clusters of the [2Fe-2S] type, followed by a FAD/NAD binding domain, and a C-terminal Moco binding domain. Heterologous expression and characterization of AtXDH1 indicated it is a strict dehydrogenase, not an oxidase. NAD+ but not molecular oxygen acted as the electron acceptor. The enzyme efficiently catalyzes the oxidation of both hypoxanthine and xanthine.

Genes (15): AT4G37500, AT4G31196, AT3G04390, AT4G02180, XDH1, XDH2, AT3G05300, AT5G28050, AT2G38680, AT2G23890, AT4G14930, AT1G75210, AT5G48960, AT1G72880, SAL1

Identifier: PWY-6606
Pathway class: Guanosine Nucleotide Degradation
Part of: superpathway of guanosine nucleotides degradation (plants)
Linked pathways: urate -> urate conversion to allantoin I
References: PMID 7551735, 14726515, 14725335

Summary:
Supporting evidence for this pathway in Arabidopsis thaliana col: This pathway is on the list of Common Viridiplantae Pathways (CVP) generated for the COMET project, which includes pathways that are thought to be present in all or most Viridiplantae species including algae. All UPP pathways are automatically imported into databases regardless of Pathologic predictions. Summary from MetaCyc: General Background The distinction between nucleoside degradation and salvage is not always straight forward. A general rule is that degradation pathways start with the nucleotide forms and convert them to simpler forms, eventually leading to complete mineralization, while salvage pathways start with either the nucleoside or the free base form, and convert those to the nucleotide forms. Nucleotide recycling is achieved by a combination of both types - a nucleotide is partially degraded via a degradation pathway, but the products are shuttled into a salvage pathway rather then towrds complete mineralization. About This Pathway In most plants, purine nucleotides are completely degraded to CO2 and ammonia via the ureides (S)-(+)-allantoin and allantoate. This degradation proceeds via the intermediates xanthine and urate. The initial step of GMP degradation in this pathway is the conversion of GMP to guanosine, which can be degraded to xanthine via guanine. The enzyme that converts guanosine to guanine, guanosine deaminase, has been reported in fungi [PMID 7551735] and green plants. A different route from guanosine to xanthine is described in guanosine nucleotides degradation I. xanthine is converted to urate by xanthine dehydrogenase [PMID 14726515], and the latter is converted to (S)-(+)-allantoin as described in urate conversion to allantoin I. This plant/fungal pathway is very similar to that found in mammals. However, mammals do not have the enzyme guanosine deaminase (EC 3.5.4.15) and instead use purine nucleoside phosphorylase (EC 2.4.2.1) [PMID 14725335] (see pathway guanosine nucleotides degradation III).
